Organism: Homo sapiens

Regulation collected from pathway and interaction resources:
1. LAG3 (Lymphocyte activation gene 3 protein) inhibits [this complex] [SIGNOR; PMID 35413245]

Target: CHEBI:166824+CHEBI:53000+HLA-DQA2+HLA-DRB1
Identifier: complex of CHEBI:166824_CHEBI:53000_P01906_P01912